Putrescine
Rattus norvegicus, Comparative Toxicogenomics Database, MeSH D011700

Putrescine results in increased expression of protein:
- Casp3, Casp9 (PMID 17606387)

Putrescine results in increased expression of mRNA:
- Fos, Myc (PMID 8048943)

Putrescine results in decreased expression of protein:
- Bcl2 (PMID 17606387)

Interactions in context:
- AOC1 protein results in increased metabolism of Putrescine (PMID 1644166)
- [ODC1 protein results in increased abundance of Putrescine] which results in decreased expression of EIF3B protein (PMID 22555848)
- Pentanoic Acids inhibits the reaction [[ODC1 protein results in increased abundance of Putrescine] which results in decreased expression of EIF3B protein] (PMID 22555848)
- Putrescine inhibits the reaction [Pentanoic Acids results in increased expression of EIF3B protein] (PMID 22555848)
- Putrescine inhibits the reaction [Ornithine Decarboxylase Inhibitors affects the localization of ELAVL1 protein] (PMID 20805360)
- Putrescine inhibits the reaction [Ornithine Decarboxylase Inhibitors promotes the reaction [ELAVL1 protein binds to JUND 3' UTR]] (PMID 20805360)
- Putrescine inhibits the reaction [Ornithine Decarboxylase Inhibitors inhibits the reaction [HNRNPD protein binds to JUND 3' UTR]] (PMID 20805360)
- [ODC1 protein results in increased abundance of Putrescine] which affects the localization of TIA1 protein (PMID 22555848)
- [ODC1 protein results in increased chemical synthesis of Polyamines] which results in increased abundance of Putrescine (PMID 20805360)
- [[Ornithine Decarboxylase Inhibitors results in decreased activity of ODC1 protein] which results in decreased chemical synthesis of Polyamines] which results in decreased abundance of Putrescine (PMID 20805360)
- Pentanoic Acids inhibits the reaction [[ODC1 protein results in increased abundance of Putrescine] which affects the localization of TIA1 protein] (PMID 22555848)
- [Pentanoic Acids results in decreased activity of ODC1 protein] which results in decreased abundance of Putrescine (PMID 22555848)
- Putrescine inhibits the reaction [Ethanol results in increased activity of TGM2 protein] (PMID 10801782)
- Putrescine inhibits the reaction [Pentanoic Acids affects the localization of TIA1 protein] (PMID 22555848)

Effects on cell and tissue processes:
- Putrescine results in increased apoptotic process, in Myocytes, Cardiac, Cells, Cultured (PMID 17606387)
- Putrescine results in increased calcium-mediated signaling, in Myocytes, Cardiac, Cells, Cultured (PMID 17606387)
- Putrescine results in increased cell population proliferation, in Gastric Mucosa (PMID 1644166)
- [Gentamicins affects cellular metabolic process] which results in increased secretion of Putrescine, in Kidney Tubules, Proximal, Epithelial Cells (PMID 33387578)
